OSAHS promotes vascular aging by increasing apoptosis pathway signaling
Unveiling the molecular and cellular links between obstructive sleep apnea-hypopnea syndrome and vascular aging. Wei Liu, et al. Chin Med J (Engl). 2024 Dec 06;138(2). PMC11745861, F3

OSAHS promotes vascular aging by increasing apoptosis pathway signaling. ASK1: Apoptosis signal regulating kinase 1; Bcl-2: B-cell lymphoma-2; Bim: BCL-like 11; CHOP: C/EBP homologous protein; FASL: Factor related apoptosis ligand; FASR: Factor related apoptosis receptor; HIF-1α: Hypoxia inducible factor 1α; JNK: Jun N-terminal kinase; MAPK: Mitogen-activated protein kinase; OSAHS: Obstructive sleep apnea-hypopnea syndrome; t-Bid: Truncated Bid; TNF-α: Tumor necrosis factor α; TNFR1: Tumor necrosis factor receptor; TRAF2: Tumor necrosis factor receptor-associated factor 2; TRAIL: TNF-related apoptosis inducing ligand; TRIB3: Tribbles pseudokinase 3

Candidate Homo sapiens genes, from OCR of the figure and alias matching: FASLG, TNF, TNFSF10, TNFRSF1A, TNFRSF1B, TNFRSF10A, TNFRSF10B, TNFRSF10C, TNFRSF10D, FAS, BCL2, CASP3, CASP7, CASP1, CASP2, CASP4, CASP5, CASP6, CASP8, CASP9, CASP10, CASP12, CASP14, MAPK8, MAPK9, MAPK10, TRAF2, TANK, MAP3K5, BCL2L11, CRK, MAPK14, MAPK1, AIMP2, GRAP2, AHSA1, POLDIP2, MAPK11, MAPK12, MAPK13, MAPK3, DDIT3, TRIB3
